N-acyl-1-beta-D-glucosyl-15-methylhexadecasphing-4-enine (cpd40259) in ModelSEED biochemistry

formula C24H44NO8R, charge 0; SMILES *C(=O)N[C@@H](CO[C@@H]1O[C@H](CO)[C@@H](O)[C@H](O)[C@H]1O)[C@H](O)/C=C/CCCCCCCCCC(C)C

Synonyms: N-acyl-1-D-glucosyl-15-methylhexadecasphing-4-enine

ChEBI 70815

Formed in:
- UDP-glucose + N-acyl-15-methylhexadecasphing-4-enine <=> UDP + H+ + N-acyl-1-beta-D-glucosyl-15-methylhexadecasphing-4-enine (rxn50290)
Consumed in:
- H2O + N-acyl-1-beta-D-glucosyl-15-methylhexadecasphing-4-enine <=> D-Glucose + N-acyl-15-methylhexadecasphing-4-enine (rxn50312)